Kinetic measurements of one enzymatic reaction
Homo sapiens: aldehyde dehydrogenase (NAD+) (EC 1.2.1.3).
  - forward direction; rate law Michaelis-Menten; recombinant; pH 9, 37 °C; concentration(NAD+) 0.0005 M, Km(Hexanal) 8e-06 M
Homo sapiens: aldehyde dehydrogenase (NAD+) (EC 1.2.1.3). Source: Kinetics and Specificity of Human Liver Aldehyde Dehydrogenases toward Aliphatic, Aromatic, and Fused Polycyclic Aldehydes (PMID 8605195).
  - forward direction; tissue liver; pH 9.5, 25 °C; Km(Hexanal) 4.1e-08 ± 2e-09 M, kcat 4.167 ± 0.1333 s^-1
Homo sapiens: aldehyde dehydrogenase (NAD+) (EC 1.2.1.3), ALDH1A1 (P00352). Source: Human aldehyde dehydrogenase. Activity with aldehyde metabolites of monoamines, diamines, and polyamines (PMID 2071588).
  - forward direction; tissue liver; rate law Michaelis-Menten; pH 7, 25 °C; kcat 6.5e-06 mol s^-1 g^-1, Km(Hexanal) 0 to 5e-07 M, concentration(NAD+) 0.0005 M
Homo sapiens: aldehyde dehydrogenase (NAD+) (EC 1.2.1.3), ALDH2 (P05091). Source: Human aldehyde dehydrogenase. Activity with aldehyde metabolites of monoamines, diamines, and polyamines (PMID 2071588).
  - forward direction; tissue liver; rate law Michaelis-Menten; pH 7, 25 °C; concentration(NAD+) 0.0005 M, Km(Hexanal) 0 to 5e-07 M, kcat 8.333e-06 mol s^-1 g^-1
Homo sapiens: aldehyde dehydrogenase (NAD+) (EC 1.2.1.3), ALDH2 (P05091). Source: Kinetics and Specificity of Human Liver Aldehyde Dehydrogenases toward Aliphatic, Aromatic, and Fused Polycyclic Aldehydes (PMID 8605195).
  - forward direction; tissue liver; pH 9.5, 25 °C; Km(Hexanal) 3e-08 ± 5e-09 M, kcat 28.5 ± 0.7333 s^-1
Homo sapiens: aldehyde dehydrogenase (NAD+) (EC 1.2.1.3), ALDH9A1 (P49189). Source: Human aldehyde dehydrogenase. Activity with aldehyde metabolites of monoamines, diamines, and polyamines (PMID 2071588).
  - forward direction; tissue liver; rate law Michaelis-Menten; pH 7, 25 °C; Km(Hexanal) 6e-07 ± 1e-07 M, kcat 6.5e-06 ± 3.333e-07 mol s^-1 g^-1, concentration(NAD+) 0.0005 M, kcat/Km(Hexanal) 10.83 l g^-1 s^-1
Homo sapiens: aldehyde dehydrogenase (NAD+) (EC 1.2.1.3), ALDH9A1 (P49189). Source: Kinetic and structural analysis of human ALDH9A1 (PMID 30914451).
  - forward direction; rate law Michaelis-Menten; recombinant; 30 °C; Vmax 2.9e-06 ± 1e-07 mol s^-1 g^-1, concentration(NAD+) 0.001 M, Km(Hexanal) 5e-05 ± 1.6e-05 M, concentration(Hexanal) 0 to 0.001 M
Homo sapiens: aldehyde dehydrogenase (NAD+) (EC 1.2.1.3), ALDH7A1 (P49419). Source: Aldehyde dehydrogenase 7A1 (ALDH7A1) is a novel enzyme involved in cellular defense against hyperosmotic stress (PMID 20207735).
  - forward direction; rate law Michaelis-Menten; recombinant; pH 8, 25 °C; Vmax 4.055e-06 ± 9.833e-08 mol s^-1 g^-1, concentration(NAD+) 0.001 M, Vmax/Km(Hexanal) 0.1037 l g^-1 s^-1, Km(Hexanal) 3.91e-05 ± 3.9e-06 M
Homo sapiens: retinal dehydrogenase (EC 1.2.1.36), ALDH1A1 (P00352). Source: Molecular cloning and baculovirus expression of the rabbit corneal aldehyde dehydrogenase (ALDH1A1) cDNA (PMID 12941160).
  - forward direction; tissue corneal epithelium; rate law Michaelis-Menten; recombinant; pH 8, 25 °C; concentration(Hexanal) 1e-06 to 0.0001 M, concentration(NAD+) 0.001 M, Km(Hexanal) 1.34e-05 ± 2.3e-06 M, Vmax 1.178e-05 ± 7.15e-07 mol s^-1 g^-1
Homo sapiens: long-chain-aldehyde dehydrogenase (EC 1.2.1.48). Source: Human liver fatty aldehyde dehydrogenase: microsomal localization, purification, and biochemical characterization (PMID 9133646).
  - forward direction; tissue liver; pH 9.8, 37 °C; Vmax/Km(Hexanal) 10 l g^-1 s^-1, Km(Hexanal) 5e-05 M, concentration(unknown compound) 0.005 mg/ml, Vmax 0.0004833 mol s^-1 g^-1, concentration(NAD+) 0.0015 M
Mus musculus: aldehyde dehydrogenase [NAD(P)+] (EC 1.2.1.5), Aldh1a3 (Q9JHW9). Source: Characterization of retinaldehyde dehydrogenase 3 (PMID 16241904).
  - forward direction; rate law Michaelis-Menten; recombinant; pH 8.5, 37 °C; Km(Hexanal) 2.21e-05 M, kcat 0.3 s^-1, concentration(NAD+) 0.0005 M, concentration(Hexanal) 0 to 0.0001 M, kcat/Km(Hexanal) 1.4e+04 M^-1 s^-1, concentration(unknown compound) 2e-09 to 2e-07 M
Rattus norvegicus: aldehyde dehydrogenase (NAD+) (EC 1.2.1.3).
  - forward direction; rate law Michaelis-Menten; recombinant; pH 9, 37 °C; Km(Hexanal) 8e-06 M, concentration(NAD+) 0.0005 M
Rattus norvegicus: aldehyde dehydrogenase (NAD+) (EC 1.2.1.3), Aldh1a1 (P51647). Source: Involvement of serine 74 in the enzyme-coenzyme interaction of rat liver mitochondrial aldehyde dehydrogenase (PMID 8043582).
  - forward direction; tissue liver; rate law Michaelis-Menten; recombinant; pH 7.4, 25 °C; Km(Hexanal) 8e-07 M, Vmax/Km(Hexanal) 25.5 l g^-1 s^-1, Vmax 2.033e-05 mol s^-1 g^-1
  - forward direction; tissue liver; Km(Hexanal) 2.4e-06 M, Vmax/Km(Hexanal) 0.5667 l g^-1 s^-1, Vmax 1.35e-06 mol s^-1 g^-1
Rattus norvegicus: aldehyde dehydrogenase (NAD+) (EC 1.2.1.3), Aldh9a1 (Q9JLJ3). Source: Molecular and biochemical characterization of rat gamma-trimethylaminobutyraldehyde dehydrogenase and evidence for the involvement of human aldehyde dehydrogenase 9 in carnitine biosynthesis (PMID 10702312).
  - forward direction; tissue liver; rate law Michaelis-Menten; pH 9, 37 °C; Km(Hexanal) 9e-06 M, concentration(NAD+) 0.0005 M

Reaction: NAD+ + H2O + Hexanal <-> NADH + H+ + Hexanoate (SABIO-RK)
MetaNetX Reaction: MNXR95758